Lactulose
Mus musculus, Comparative Toxicogenomics Database, MeSH D007792

Lactulose results in increased expression of mRNA:
- Bag3, Hspb8, Map1lc3b, Sqstm1, Zkscan3 (PMID 30335591)

Lactulose affects the localization of protein:
- Tfeb (PMID 30335591)

Interactions in context:
- Cyclosporine inhibits the reaction [Lactulose affects the localization of TFEB protein] (PMID 30335591)
